Relations of Homo sapiens MIR608 in Comparative Toxicogenomics Database, through Pathway Commons

MIR608 is affected by bisphenol A [PMID 31601247].